# EIF1B
Organism: Homo sapiens
Identifier: O60739
Protein name: Eukaryotic translation initiation factor 1b

Regulation collected from pathway and interaction resources:
1. Binding partners, no direction known: FUS [HINT, IntAct, SPIKE; PMID 17353931, 32814053, 17145710]; RPS16 [HINT, SPIKE; PMID 17353931, 35271311, 17145710]; UCHL1 [HINT, IntAct, SPIKE; PMID 17353931, 32814053, 17145710]

Intercellular roles and location: intracellular